EC 3.4.21.79: granzyme B (BRENDA) (part 4 of 5)
Reaction: preferential cleavage: -Asp-/- >> -Asn-/- > -Met-/-, -Ser-/-

D'Eliseo, D.; Pisu, P.; Romano, C.; Tubaro, A.; De Nunzio, C.; Morrone, S.; Santoni, A.; Stoppacciaro, A.; Velotti, F. Granzyme B is expressed in urothelial carcinoma and promotes cancer cell invasion (2009), Int. J. Cancer, 127, 1283-1294.
Organisms: Homo sapiens
Natural substrates and products: Vitronectin + H2O -> ? (Grb expressed in human bladder cancer cell lines 1512 and RT112 cleave vitronectin)
Substrates and products: Ace-Ile-Glu-Pro-Asp-p-nitroanilide + H2O -> Ace-Ile-Glu-Pro-Asp + p-nitroaniline
Inhibitors (-): Z-Ala-Ala-Asp-CH2Cl
Function: malfunction (inhibition or downregulation of GrB suppresses bladder cancer cell invasion in vitro); physiological function (GrB, via extracellular matrix degradation, contributes to the establishment of the urothelial carcinoma invasive phenotype)
Expression: up-regulated (GrB in urothelial cancer tissues is concentrated at the cancer invasion front and is expressed in neoplastic cells undergoing epithelial-mesenchymal transition, a key event in carcinoma invasion)
Source tissue: bladder (GrB is expressed in 7 out of 12 bladder cancer cell lines); urothelium (GrB is expressed, in absence of perforin in urothelial carcinoma cells. Significant differences are found between GrB expression and both increasing pathological tumor spreading and high-grade vs. low-grade pTa tumors)
Molecular weight: 35000 Da (Western blot analysis)
Names used: granzyme B; GrB

D'Angelo, M.E.; Bird, P.I.; Peters, C.; Reinheckel, T.; Trapani, J.A.; Sutton, V.R. Cathepsin H is an additional convertase of pro-granzyme B (2010), J. Biol. Chem., 285, 20514-20519.
Organisms: Homo sapiens, Mus musculus
Substrates and products: 2-aminobenzoyl-IEPDSSMESK-dinitrophenyl + H2O -> ? (susbtrate is specific for human GrB) [Homo sapiens]
Source tissue: lymphocyte [Mus musculus]
Post-translational modification: proteolytic modification (GrB is synthesized as a zymogen (proGrB) and activated in cytotoxic granules by cathepsin C and cathepsin H. Mice lacking both cathepsin C and cathepsin H show reduced convertase activity. Despite this, cytotoxic lymphocytes from transgenic mice retain cytotoxic activity and some residual GrB activity, indicating that other proteases must also possess convertase activity) [Mus musculus]; proteolytic modification (GrB is synthesized as a zymogen (proGrB) and activated in cytotoxic granules by the lysosomal cysteine protease cathepsin C which removes the N-terminal dipeptide Gly-Glu. Cathepsin H is an additional convertase of proGrB) [Homo sapiens]
pH optimum: 7.4 (assay at) [Mus musculus, Homo sapiens]
Cloning: recombinant human ProGrB is produced in Pichia pastoris [Homo sapiens]
Names used: granzyme B [Mus musculus, Homo sapiens]; proGrB [Mus musculus, Homo sapiens]

Cai, S.F.; Fehniger, T.A.; Cao, X.; Mayer, J.C.; Brune, J.D.; French, A.R.; Ley, T.J. Differential expression of granzyme B and C in murine cytotoxic lymphocytes (2009), J. Immunol., 182, 6287-6297.
Organisms: Mus musculus
Function: malfunction (knockout GzmB-/- mice which have a small deletion in the granzyme B gene express granzyme C earlier and more abundantly in lymphocytes on a per-cell basis compared to wild-type, suggesting that the deleted 350-bp region in the granzyme B gene is important for the regulation of both granzymes B and granzyme C. Intraepithelial lymphocytes in GzmB-/- knockout mice likewise express granzyme C)
Expression: up-regulated (stimulation of NK cells in vitro with IL-15 induce expression of granzyme C)
Source tissue: lymphocyte (wild-type CD8alpha+ intraepithelial lymphocytes constitutively express granzyme B); T-lymphocyte (granzyme B and granzyme C expression is detected in CD4+ and CD8+ T cells activated with CD3/CD28 beads or MLRs)
Names used: granzyme B; GzmB

Wang, T.; Lee, M.H.; Johnson, T.; Allie, R.; Hu, L.; Calabresi, P.A.; Nath, A. Activated T-cells inhibit neurogenesis by releasing granzyme B: rescue by Kv1.3 blockers (2010), J. Neurosci., 30, 5020-5027.
Organisms: Homo sapiens
Function: physiological function (the effect of T-cell activation on neural progenitor cell (NPC) functions: NPC proliferation and neuronal differentiation are impaired by granzyme B released by the T-cells. GrB mediate its effects by the activation of a Gi-protein-coupled receptor leading to decreased intracellular levels of cAMP and subsequent expression of the voltage-dependent potassium channel, Kv1.3. Blocking channel activity with margatoxin or blocking its expression reverses the inhibitory effects of GrB on neural progenitor cells)
Source tissue: T-lymphocyte
Names used: granzyme B

Boivin, W.A.; Cooper, D.M.; Hiebert, P.R.; Granville, D.J. Intracellular versus extracellular granzyme B in immunity and disease: challenging the dogma (2009), Lab. Invest., 89, 1195-1220.
Organisms: Homo sapiens, Mus musculus
Substrates and products: acetylcholine receptor + H2O -> ? (extracellular GrB substrate. Implication: cleavage results in a reduction of the receptor in neuromuscular junctions and yields an autoantigenic fragment) [Homo sapiens]; aggrecan + H2O -> ? (extracellular GrB substrate. Implication: Disruption of structural integrity in cartilage) [Homo sapiens]; cartilage proteoglycans + H2O -> ? (extracellular GrB substrate. Implication: Disruption of structural integrity in cartilage) [Homo sapiens]; FGFR1 + H2O -> ? (extracellular GrB substrate. Implication: cleavage activates pro-cell death functions as well as inactivates pro-growth signals) [Homo sapiens]; Fibrinogen + H2O -> ? (extracellular GrB substrate. Implication: matrix form of fibrinogen is cleaved. The uncleaved protein is responsible for platelet adhesion and thrombus growth. Cleavage results in anti-thrombosis implications) [Homo sapiens]; Fibronectin + H2O -> ? (extracellular GrB substrate. Implication: cell adhesion, migration, and anoikis) [Homo sapiens]; Laminin + H2O -> ? (extracellular GrB substrate. Implication: cell adhesion, anoikis) [Homo sapiens]; neuronal glutamate receptor + H2O -> ? (extracellular GrB substrate. Implication: GrB cleaves the non-glycosylated form of the receptor into an autoantigenic fragment) [Homo sapiens]; Notch1 + H2O -> ? (extracellular GrB substrate. Implication: cleavage results in cell signaling affecting tumor survival and antiviral activities) [Homo sapiens]; plasmin + H2O -> ? (extracellular GrB substrate. Implication: as plasmin is pro-angiogenic, cleavage results in the reduction of angiogenesis) [Homo sapiens]; plasminogen + H2O -> ? (extracellular GrB substrate. Implication: cleavage yields angiostatin, which is anti-angiogenic. Implications in angiogenesis) [Homo sapiens]; smooth muscle cell matrix + H2O -> ? (extracellular GrB substrate. Implication: cell adhesion, anoikis) [Homo sapiens]; Vitronectin + H2O -> ? (extracellular GrB substrate. Implication: GrB cleavage site in integrin-binding domain, implications in cell adhesion, migration, and anoikis) [Homo sapiens]; von Willebrand factor + H2O -> ? (extracellular GrB substrate. Implication: GrB cleavage site in the domain of platelet interaction, prevention/delay of thrombosis) [Homo sapiens]
Inhibitors (-): protease inhibitor-9 (endogenous human inhibitor) [Homo sapiens]; serpina3n (inhibitor for human and mouse GrB, expressed by Sertoli cells. Inhibitor shares homology with human alpha-1-anti-chymotrypsin) [Homo sapiens, Mus musculus]
Function: physiological function (GrB plays an important role in inflammatory diseases and cancer. Infiltrating immune cells during chronic inflammation results in elevated levels of GrB to diseased tissue and induces apoptosis in damaged and inflamed areas. Extracellular concentrations of GrB in bodily fluids are elevated in various diseases) [Homo sapiens]
Expression: up-regulated (serum levels of GrB are elevated in several diseases such as human immunodeficiency virus-1 infection, Epstein-Barr virus infection, arthritis and others) [Homo sapiens]
Source tissue: alveolar cell (type II) [Homo sapiens]; basophil [Homo sapiens]; bronchoalveolar lavage (expressed in the bronchoalveolar lavage of patients with chronic obstructive pulmonary disease and lung inflammation) [Homo sapiens]; cerebrospinal fluid (expressed in the cerebrospinal fluid of multiple sclerosis and Rasmussen encephalitis patients) [Homo sapiens]; chondrocyte [Homo sapiens]; dendritic cell [Homo sapiens]; granulosa cell [Homo sapiens]; keratinocyte [Homo sapiens]; macrophage (activated macrophages) [Homo sapiens]; mast cell [Homo sapiens]; neutrophil [Homo sapiens]; plasma [Homo sapiens]; Sertoli cell [Homo sapiens]; smooth muscle cell [Homo sapiens]; spermatocyte [Homo sapiens]; syncytiotrophoblast [Homo sapiens]; synovial cell (expressed in the synovial fluid of rheumatoid arthritis patients) [Homo sapiens]; T-lymphocyte (CD4+ cells) [Homo sapiens]
Names used: granzyme B [Mus musculus, Homo sapiens]

van Tetering, G.; Bovenschen, N.; Meeldijk, J.; van Diest, P.J.; Vooijs, M. Cleavage of Notch1 by granzyme B disables its transcriptional activity (2011), Biochem. J., 437, 313-322.
Organisms: Homo sapiens
Natural substrates and products: Notch1 + H2O -> ? (transmembrane receptor, Notch1 is a direct and caspase-independent substrate. GrB cleaves the intracellular Notch1 domain at least twice, at residues D1860 and D1961. GrB cleavage of Notch1 can occur in all subcellular compartments, during maturation of the receptor, at the membrane, and in the nucleus. GrB also displays perforin-independent functions by cleaving the extracellular domain of Notch1; product: cleavage of Notch1 by GrB results in a loss of transcriptional activity, independent of Notch1 activation. GrB disables Notch1 function, probably resulting in anti-cellular proliferation and cell death signals)
Substrates and products: Notch1 + H2O -> ? (transmembrane receptor, Notch1 is a direct and caspase-independent substrate. GrB cleaves the intracellular Notch1 domain at least twice, at residues D1860 and D1961. GrB cleavage of Notch1 can occur in all subcellular compartments, during maturation of the receptor, at the membrane, and in the nucleus. GrB also displays perforin-independent functions by cleaving the extracellular domain of Notch1)
Localisation: GrB cleavage of Notch1 can occur in all subcellular compartments, during maturation of the receptor, at the membrane, and in the nucleus
Cloning: expression in Pichia pastoris

Tsai, T.; Lin, W.; Yang, S.; Cheng, W.; Cheng, E.; Lee, M.; Chong, K.; Chen, C. Granzyme G is expressed in the two-cell stage mouse embryo and is required for the maternal-zygotic transition (2010), BMC Dev. Biol., 10, 88.
Organisms: Mus musculus
Function: physiological function (antisense morpholino oligonucleotide knock-down leads to arrest of early development at the 2- to 4-cell stages. Only 11.6% of treated embryos overcome 2-cell arrest and develop into 4-cell stage embryos. Embryos exhibited decreased zygotic gene transcription)
Localisation: cytoplasm (of 2-cell stage, protein completely disappears by the 16-cell stage)
Source tissue: embryo (transcripts of the granzyme G gene are detected at the 2-cell stage, but are absent at the oocyte, 1-cell, 96 hr, and later stages. Spatial expression is confined to the extra-embryonic trophoblasts during the middle implantation stage of the mouse placenta)

Chaitanya, G.V.; Eeka, P.; Munker, R.; Alexander, J.S.; Babu, P.P. Role of cytotoxic protease granzyme-b in neuronal degeneration during human stroke (2011), Brain Pathol., 21, 16-30.
Organisms: Homo sapiens
Source tissue: brain (in stroke samples, Gra-b co-localizes with Annexin-V+/TUNEL+ in degenerating neurons)
Application: medicine (ischemic brain samples after stroke contain significantly higher levels of Gra-b and interferon-gamma inducible protein-10 than non-ischemic controls. In stroke, poly(ADP-ribose) polymerase-1 and heat shock protein-70 are cleaved to canonical proteolytic signature fragments by Gra-b. Gra-b also binds to Bid and caspase-3 and colocalizesw with Annexin-V+/TUNEL+ in degenerating neurons. Gra-b inhibition protects both normal and ischemia-reperfused neurons against in vitro neurotoxicity mediated by activated CG-SH cells and supernatants. Increased leukocyte infiltration and elevated Gra-b levels in the post-stroke brain can induce contact-dependent and independent post-ischemic neuronal death to aggravate stroke injury)
Names used: Gra-b

Shah, D.; Kiran, R.; Wanchu, A.; Bhatnagar, A. Soluble granzyme B and cytotoxic T lymphocyte activity in the pathogenesis of systemic lupus erythematosus (2011), Cell. Immunol., 269, 16-21.
Organisms: Homo sapiens
Protein: patients with systemic lupus erythematosus
Source tissue: serum
Application: medicine (The soluble granzyme B levels are higher in systemic lupus erythematosus patients and associated with various clinical features like reduced complement components, C3 and C4, and skin lesion. The soluble granzyme B levels are also sturdily related with severity of the disease. Excessive secretion of soluble granzyme B and enhanced activity of cytotoxic T lymphocyte may play a vital role in the pathogenesis of systemic lupus erythematosus and organ damage)

Ilzecka, J. Granzymes A and B levels in serum of patients with amyotrophic lateral sclerosis (2011), Clin. Biochem., 44, 650-653.
Organisms: Homo sapiens
Protein: patients with amyotrophic lateral sclerosis
Source tissue: serum
Application: medicine (both GzmA and GzmB levels are significantly increased in serum of patients with patients with amyotrophic lateral sclerosis. There is a significant correlation of serum GzmB levels with severity of clinical state of amyotrophic lateral sclerosis patients)
Names used: GzmB

Afonina, I.; Cullen, S.; Martin, S. Cytotoxic and non-cytotoxic roles of the CTL/NK protease granzyme B (2010), Immunol. Rev., 235, 105-116.
Organisms: Homo sapiens
Natural substrates and products: interleukin IL-1alpha + H2O -> ? (cleavage after the motif IAND103, no substrate for caspases -1, -3, -4, -5, and -7; product: granzyme B-mediated processing of IL-1alpha potently enhances the biological activity)
Substrates and products: no substrate: interleukin IL-1beta
Function: physiological function (granzyme B-mediated processing of IL-1alpha potently enhances the biological activity. Granzyme B does not directly influence inflammatory cytokine production by HeLa or HUVEC cells)
Cloning: expression in Pichia pastoris
Names used: Gzm B

Omoto, Y.; Yamanaka, K.; Tokime, K.; Kitano, S.; Kakeda, M.; Akeda, T.; Kurokawa, I.; Gabazza, E.C.; Tsutsui, H.; Katayama, N.; Yamanishi, K.; Nakanishi, K.; Mizutani, H. Granzyme B is a novel interleukin-18 converting enzyme (2010), J. Dermatol. Sci., 59, 129-135.
Organisms: Homo sapiens
Natural substrates and products: interleukin proIL-18 + H2O -> interleukin IL-18 + ? (product: cleavage at residues D35-Y36 of proIL-18, identical to cleavage site of caspase-1)
Inhibitors (-): benzyloxycarbonyl-Ala-Ala-Asp-chloromethylketone (GrB-specific inhibitor. Addition completely blocks reaction with interleukin proIL-18)
Function: physiological function (GrB is a potent IL-18 converting enzyme. GrB secreted by CTLs and/or NK cells may initiate IL-18 release from target cells, leading to the development of inflammation)
Source tissue: commercial preparation
Cloning: commercial preparation

Gehrmann, M.; Doss, B.T.; Wagner, M.; Zettlitz, K.A.; Kontermann, R.E.; Foulds, G.; Pockley, A.G.; Multhoff, G. A novel expression and purification system for the production of enzymatic and biologically active human granzyme B (2011), J. Immunol. Methods, 371, 8-17.
Organisms: Homo sapiens
Substrates and products: N-acetyl-L-Ile-L-Glu-L-Pro-L-Asp-4-nitroanilide + H2O -> ?
Variants: expression system for the production of high yields of enzymatic and biologically active human grB by transfection of HEK-293 with grB. The HEK-293 host cells are protected from apoptotic cell death by fusing an inactivation site coupled to a (His)6 tag to the gene sequence of GrB. Inactive grB which is actively released from HEK-293 cells by insertion of a Igkappa leader sequence is purified on a nickel column utilizing the (His)6 tag. After enterokinase digestion and heparin affinity chromatography, high yields of enzymatic and biologically active human grB are obtained
Cloning: expression in HEK-293 cells
Application: medicine (internalization of grB by membrane Hsp70 positive tumor cells is dependent on mammalian glycosylation of GrB. Neuraminic acid blocks binding of GrB to CT26 tumor cells); synthesis (expression system for the production of high yields of enzymatic and biologically active human grB by transfection of HEK-293 with grB. The HEK-293 host cells are protected from apoptotic cell death by fusing an inactivation site coupled to a (His)6 tag to the gene sequence of GrB. Inactive grB which is actively released from HEK-293 cells by insertion of a Igkappa leader sequence is purified on a nickel column utilizing the (His)6 tag. After enterokinase digestion and heparin affinity chromatography, high yields of enzymatic and biologically active human grB are obtained)

Niland, B.; Miklossy, G.; Banki, K.; Biddison, W.E.; Casciola-Rosen, L.; Rosen, A.; Martinvalet, D.; Lieberman, J.; Perl, A. Cleavage of transaldolase by granzyme B causes the loss of enzymatic activity with retention of antigenicity for multiple sclerosis patients (2010), J. Immunol., 184, 4025-4032.
Organisms: Homo sapiens
Natural substrates and products: transaldolase + H2O -> ? (specifically cleaved by human GrB. The recognition site is a VVAD motif at aa residue 27; product: the major C-terminal GrB cleavage product of transaldolase, residues 28-337, has no enzymatic activity but retains the antigenicity of full-length transaldolase, effectively stimulating the proliferation and cytotoxic lymphocyte activity of peripheral blood mononuclear cells and of CD8+ T cell lines from patients with multiple sclerosis. Sera of multiple sclerosis patients exhibit similar binding affinity to wild-type and GrB-cleaved transaldolase)
Application: medicine (the precursor frequency and cytotoxic lymphocyte activity of HLA-A2-restricted transaldolase 168-176-specific CD8+ T cells is increased in multiple sclerosis patients. The major C-terminal GrB cleavage product of transaldolase, residues 28-337, has no enzymatic activity but retains the antigenicity of full-length transaldolase, effectively stimulating the proliferation and cytotoxic lymphocyte activity of peripheral blood mononuclear cells and of CD8+ T cell lines from patients with multiple sclerosis. Sera of multiple sclerosis patients exhibit similar binding affinity to wild-type and GrB-cleaved transaldolase)

Hartmann, W.; Marsland, B.J.; Otto, B.; Urny, J.; Fleischer, B.; Korten, S. A novel and divergent role of granzyme A and B in resistance to helminth infection (2011), J. Immunol., 186, 2472-2481.
Organisms: Mus musculus
Function: physiological function (in filarial infection with Litomosoides sigmodontis, worm loads are significantly reduced in gzmA/gzmB and in gzmB knockout mice during the whole course of infection, but enhanced only early in gzmA knockout compared with wild-type mice. GzmA/gzmB deficiency is associated with a defense-promoting Th2 cytokine and Ab shift, enhanced early inflammatory gene expression, and a trend of reduced alternatively activated macrophage induction)
Application: medicine (proinflammatory gzmA and anti-inflammatory gzmB are novel modulators of the Th1/2 balance and defense in helminth infection)

Haile, Y.; Simmen, K.C.; Pasichnyk, D.; Touret, N.; Simmen, T.; Lu, J.Q.; Bleackley, R.C.; Giuliani, F. Granule-derived granzyme B mediates the vulnerability of human neurons to T cell-induced neurotoxicity (2011), J. Immunol., 187, 4861-4872.
Organisms: Homo sapiens
Function: physiological function (human neurons are selectively susceptible to granzyme B isolated from cytotoxic T cell granules. In vitro, purified human GrB induces neuronal death to the same extent as the whole activated T cell population. Following internalization through various parts of neurons, GrB accumulates in the neuronal soma. Within the cell body, GrB diffuses out of endosomes possibly through a perforin-independent mechanism and induces subsequent activation of caspases and cleavage of a-tubulin. Inhibition of caspase-3, a substrate for GrB, significantly reduces GrB-mediated neurotoxicity. Treatment of neurons with mannose-6-phosphate prevents GrB entry and inhibits GrB-mediated neuronal death)
Expression: up-regulated (expression of GrB mRNA is upregulated in active lesions of multiple sclerosis patients and in activated T cells)
Application: medicine (human neurons are selectively susceptible to granzyme B isolated from cytotoxic T cell granules. In vitro, purified human GrB induces neuronal death to the same extent as the whole activated T cell population. Following internalization through various parts of neurons, GrB accumulates in the neuronal soma. Within the cell body, GrB diffuses out of endosomes possibly through a perforin-independent mechanism and induces subsequent activation of caspases and cleavage of a-tubulin. Inhibition of caspase-3, a substrate for GrB, significantly reduces GrB-mediated neurotoxicity. Treatment of neurons with mannose-6-phosphate prevents GrB entry and inhibits GrB-mediated neuronal death)

Salti, S.M.; Hammelev, E.M.; Grewal, J.L.; Reddy, S.T.; Zemple, S.J.; Grossman, W.J.; Grayson, M.H.; Verbsky, J.W. Granzyme B regulates antiviral CD8+ T cell responses (2011), J. Immunol., 187, 6301-6309.
Organisms: Mus musculus
Protein: infected with Sendai virus
Function: physiological function (granzyme B-deficient mice, and to a lesser extent perforin-deficient mice, exhibit a significant increase in the number of Ag-specific CD8+ T cells in the lungs and draining lymph nodes of virally infected animals. Viral titers in granzyme B-deficient mice are similar to wild-type mice and significantly less than perforin-deficient mice. Regulatory T cells from wild-type mice express high levels of granzyme B in response to infection, and depletion of regulatory T cells from these mice results in an increase in the number of Ag-specific CD8+ T cells, similar to that observed in granzyme B-deficient mice. Granzyme B-deficient regulatory T cells display defective suppression of CD8+ T cell proliferation in vitro)
Application: medicine (granzyme B-deficient mice, and to a lesser extent perforin-deficient mice, exhibit a significant increase in the number of Ag-specific CD8+ T cells in the lungs and draining lymph nodes of virally infected animals. Viral titers in granzyme B-deficient mice are similar to wild-type mice and significantly less than perforin-deficient mice. Regulatory T cells from wild-type mice express high levels of granzyme B in response to infection, and depletion of regulatory T cells from these mice results in an increase in the number of Ag-specific CD8+ T cells, similar to that observed in granzyme B-deficient mice. Granzyme B-deficient regulatory T cells display defective suppression of CD8+ T cell proliferation in vitro)

Kapelski, S.; de Almeida, M.; Fischer, R.; Barth, S.; Fendel, R. Antimalarial activity of granzyme B and its targeted delivery by a granzyme B-single-chain Fv fusion protein (2015), Antimicrob. Agents Chemother., 59, 669-672.
Organisms: Homo sapiens
Protein: GZMB (P10144)
Function: physiological function (the enzyme granzyme B shows antimalarial activity)
Application: pharmacology (granzyme B has antimalarial activity against Plasmodium falciparum strain 3D7A of 1600 nM and can be targeted delivered by a granzyme B-single-chain Fv fusion protein, inhibitory activities on parasite growth of different fusion proteins on two different Plasmodium falciparum strains, overview)

Arias, M.A.; Jimenez de Baguees, M.P.; Aguilo, N.; Menao, S.; Hervas-Stubbs, S.; de Martino, A.; Alcaraz, A.; Simon, M.M.; Froelich, C.J.; Pardo, J. Elucidating sources and roles of granzymes A and B during bacterial infection and sepsis (2014), Cell Rep., 8, 420-429.
Organisms: Mus musculus, Mus musculus B6
Protein: Gzmb (P04187) (gene gzmB) [Mus musculus, Mus musculus B6]
Function: malfunction (the mouse pathogen Brucella microti persists in mice lacking perforin or granzyme B as well as in mice depleted of Tc cells) [Mus musculus]; physiological function (the enzyme is required for elimination of the mouse pathogen Brucella microti from liver and spleen and is necessary to inhibit Brucella microti replication in primary macrophages) [Mus musculus]
Source tissue: liver [Mus musculus]; macrophage [Mus musculus]; natural killer cell [Mus musculus]; spleen [Mus musculus]
Application: medicine (the protease may be a therapeutic target for the prevention of bacterial sepsis without affecting immune control of the pathogen) [Mus musculus]

Mellor-Heineke, S.; Villanueva, J.; Jordan, M.B.; Marsh, R.; Zhang, K.; Bleesing, J.J.; Filipovich, A.H.; Risma, K.A. Elevated granzyme B in cytotoxic lymphocytes is a signature of immune activation in hemophagocytic lymphohistiocytosis (2013), Front. Immunol., 4, 72.
Organisms: Homo sapiens
Protein: GZMB (P10144)
Expression: down-regulated (enzyme expression is decreased in natural killer cells following immunosuppressive therapy)
Source tissue: natural killer cell (GrB expressing cells are increased in hemophagocytic lymphohistiocytosis, enzyme expression is decreased following immunosuppressive therapy); T-lymphocyte (elevated granzyme B in cytotoxic T lymphocytes. The cells only express granzyme B following stimulation and differentiation into cytotoxic T lymphocytes. CD8 expressing GrB cells are increased in hemophagocytic lymphohistiocytosis, regardless of genetic etiology)
Application: diagnostics (increased detection of the enzyme in cytotoxic T lymphocytes and natural killer cells are an immune signature for lymphocyte activation in hemophagocytic lymphohistiocytosis, irrespective of genetic subtype, and may also be a useful measure of immune activation in other related conditions)
Names used: GrB

Catalan, E.; Jaime-Sanchez, P.; Aguilo, N.; Simon, M.M.; Froelich, C.J.; Pardo, J. Mouse cytotoxic T cell-derived granzyme B activates the mitochondrial cell death pathway in a Bim dependent fashion (2015), J. Biol. Chem., 290, 6868-6877.
Organisms: Mus musculus, Mus musculus B6
Protein: Gzmb (P04187) (gene gzmB) [Mus musculus, Mus musculus B6]
Function: metabolism (gzmB+ cytotoxic T cell-mediated apoptosis (via phosphatidylserine translocation, mitochondrial depolarization, cytochrome c release, and caspase-3 activation) is severely reduced in 3T9 cells lacking either Bim or both Bak and Bax, gzmB+ cytotoxic T cell-mediated apoptosis is not affected in SV40-transformed mouse embryonic fibroblast cells lacking Bak/Bax.Role of Bim in gzmB-mediated apoptosis, overview) [Mus musculus]; physiological function (cytotoxic T cells use perforin and granzyme B to kill virus-infected cells and cancer cells. Granzyme B activates the mitochondrial cell death pathway in a Bim-dependent fashion in cytotoxic T lymphocytes) [Mus musculus]
Source tissue: T-lymphocyte (cytotoxic T cell) [Mus musculus]

Bhela, S.; Kempsell, C.; Manohar, M.; Dominguez-Villar, M.; Griffin, R.; Bhatt, P.; Kivisakk-Webb, P.; Fuhlbrigge, R.; Kupper, T.; Weiner, H.; Baecher-Allan, C. Nonapoptotic and extracellular activity of granzyme B mediates resistance to regulatory T cell (Treg) suppression by HLA-DR-CD25hiCD127lo tregs in multiple sclerosis and in response to IL-6 (2015), J. Immunol., 194, 2180-2189.
Organisms: Homo sapiens
Protein: GZMB (P10144)
Function: malfunction (Tresp cells from patients with multiple sclerosis resist Treg suppression via a mechanism that involves GzmB); physiological function (in contrast to the intracellular GzmB that mediates apoptosis, GzmB can be found in extracellular fluids where it is hypothesized to regulate other cellular processes. GzmB-induced apoptosis involves the granule-mediated delivery of GzmB into the cytoplasm of target cells. Extracellular enzyme strongly inhibits Treg suppression, without altering Treg viability, nonapoptotic and extracellular activity of granzyme B mediates resistance to regulatory T cell suppression by HLA-DR-CD25hiCD127lo tregs in multiple sclerosis and in response to interleukin-6. The suppression-abrogating cytokine interleukin-6 augments GzmB expression by human CD4 T cells, and it inhibits Treg suppression via this nonapoptotic GzmB-mediated mechanism. DR2CD127lo Tregs stimulated in the presence of extracellular GzmB exhibit reduced expression of the suppression-associated molecules CD39 and PD-L1)
Expression: up-regulated (interleukin-6 induces CD4 T cells to express the enzyme)
Localisation: cytoplasm; extracellular (extracellular fluids); intracellular
Source tissue: T-lymphocyte (cytotoxic, interleukin-6 induces CD4 T cells to express the enzyme)

Kim, M.S.; Buisson, L.A.; Heathcote, D.A.; Hu, H.; Braddock, D.C.; Barrett, A.G.; Ashton-Rickardt, P.G.; Snyder, J.P. Approaches to design non-covalent inhibitors for human granzyme B (hGrB) (2014), Org. Biomol. Chem., 12, 8952-8965.
Organisms: Homo sapiens
Protein: GZMB (P10144)
Inhibitors (-): (2S,5S)-4-oxo-5-[[N-(phenylacetyl)-L-isoleucyl]amino]-N-(1H-1,2,3-triazol-4-ylmethyl)-1,2,4,5,6,7-hexahydroazepino[3,2,1-hi]indole-2-carboxamide; (2S,5S)-5-[(N-acetyl-L-isoleucyl)amino]-4-oxo-N-(1H-1,2,3-triazol-4-ylmethyl)-1,2,4,5,6,7-hexahydroazepino[3,2,1-hi]indole-2-carboxamide; (2S,5S)-5-[[N-(1-benzothiophen-3-ylacetyl)-L-isoleucyl]amino]-4-oxo-N-(1H-1,2,3-triazol-4-ylmethyl)-1,2,4,5,6,7-hexahydroazepino[3,2,1-hi]indole-2-carboxamide; (3R)-N-cyclopropyl-1-(3-[[(3-methoxyphenyl)sulfonyl]amino]benzoyl)piperidine-3-carboxamide; (3S)-N-cycloheptyl-3-methyl-1-oxo-2-(pyridin-2-ylmethyl)-10-(1H-pyrrol-1-yl)-1,2,3,4-tetrahydropyrazino[1,2-a]indole-3-carboxamide; (5R)-4-(3-methoxybenzyl)-10-methyl-N-(3-methylbutyl)-3-oxo-3,4,5,5a,10,10a-hexahydro-2H-[1,4]thiazepino[7,6-b]indole-5-carboxamide; 2-[(4E)-4-[3-methoxy-4-(prop-2-yn-1-yloxy)benzylidene]-2,5-dioxoimidazolidin-1-yl]-N-(4-methylphenyl)acetamide; 2-[(5E)-5-[4-(2-amino-2-oxoethoxy)-3-methoxybenzylidene]-2,4-dioxo-1,3-thiazolidin-3-yl]-N-(3,4-dimethylphenyl)acetamide; 3-(4-chlorophenyl)-2-([[5-(2,3-dihydro-1,4-benzodioxin-2-yl)-4-phenyl-4,5-dihydro-3H-1,2,4-triazol-3-yl]sulfanyl]methyl)quinazolin-4(3H)-one; 5-[2-(4-chlorophenoxy)ethoxy]-1-cyclohexyl-1H-tetrazole; hydroxy(6-[2-methoxy-4-[(E)-(3-[2-[(4-methylphenyl)amino]-2-oxoethyl]-2,4-dioxo-1,3-thiazolidin-5-ylidene)methyl]phenoxy]pyridin-3-yl)oxoammonium; IEPD-CHO (a tetrapeptide aldehyde inhibitor, binding structure analysis from crystal structure, PDB ID 1IAU); structure-based design of non-covalent small molecule inhibitors for human granzyme B via virtual screening strategy employing three constraints and probe sitemapping with FTMAP, usage of crystal structure PDB ID 1FQ3; N-acetyl-L-isoleucyl-L-alpha-glutamyl-N-[(2S)-1-carboxy-3-oxopropan-2-yl]-L-prolinamide
Ki: 0.000007 mM for (2S,5S)-5-[[N-(1-benzothiophen-3-ylacetyl)-L-isoleucyl]amino]-4-oxo-N-(1H-1,2,3-triazol-4-ylmethyl)-1,2,4,5,6,7-hexahydroazepino[3,2,1-hi]indole-2-carboxamide (pH 7.4, 30°C); 0.013 mM for (2S,5S)-4-oxo-5-[[N-(phenylacetyl)-L-isoleucyl]amino]-N-(1H-1,2,3-triazol-4-ylmethyl)-1,2,4,5,6,7-hexahydroazepino[3,2,1-hi]indole-2-carboxamide (pH 7.4, 30°C); 0.038 mM for (2S,5S)-5-[(N-acetyl-L-isoleucyl)amino]-4-oxo-N-(1H-1,2,3-triazol-4-ylmethyl)-1,2,4,5,6,7-hexahydroazepino[3,2,1-hi]indole-2-carboxamide (pH 7.4, 30°C); 0.08 mM for N-acetyl-L-isoleucyl-L-alpha-glutamyl-N-[(2S)-1-carboxy-3-oxopropan-2-yl]-L-prolinamide (pH 7.4, 30°C)
IC50: 0.00008 mM for IEPD-CHO (pH 7.4, 30°C); 0.025 mM for 2-[(5E)-5-[4-(2-amino-2-oxoethoxy)-3-methoxybenzylidene]-2,4-dioxo-1,3-thiazolidin-3-yl]-N-(3,4-dimethylphenyl)acetamide (pH 7.4, 30°C); 0.028 mM for hydroxy(6-[2-methoxy-4-[(E)-(3-[2-[(4-methylphenyl)amino]-2-oxoethyl]-2,4-dioxo-1,3-thiazolidin-5-ylidene)methyl]phenoxy]pyridin-3-yl)oxoammonium (pH 7.4, 30°C); 0.035 mM for 5-[2-(4-chlorophenoxy)ethoxy]-1-cyclohexyl-1H-tetrazole (pH 7.4, 30°C); 0.044 mM for 3-(4-chlorophenyl)-2-([[5-(2,3-dihydro-1,4-benzodioxin-2-yl)-4-phenyl-4,5-dihydro-3H-1,2,4-triazol-3-yl]sulfanyl]methyl)quinazolin-4(3H)-one (pH 7.4, 30°C); 0.044 mM for 2-[(4E)-4-[3-methoxy-4-(prop-2-yn-1-yloxy)benzylidene]-2,5-dioxoimidazolidin-1-yl]-N-(4-methylphenyl)acetamide (pH 7.4, 30°C); 0.045 mM for (3R)-N-cyclopropyl-1-(3-[[(3-methoxyphenyl)sulfonyl]amino]benzoyl)piperidine-3-carboxamide (pH 7.4, 30°C)
pH optimum: 7.4 (assay at)
Temperature optimum: 30 °C (assay at)
Names used: GrB